# PLAUR
Organism: Homo sapiens

Complexes listed under this subunit:
PLAUR x8 [PDB; PDB:7v63, PDB:1ywh, PDB:7e17]
IGF2R-PLAUR complex: IGF2R, PLAUR [CORUM; PMID 10092105]
IGF2R-PLAUR-PLG complex: PLG, IGF2R, PLAUR [CORUM; PMID 10092105]
IGF2R-PLAUR-PLAU complex: PLAU, IGF2R, PLAUR [CFinder, CORUM, Compleat; PMID 10092105]
IGF2R-PLG-PLAU-PLAUR-LTGFbeta1 complex: PLG, PLAU, TGFB1, IGF2R, PLAUR [CORUM; PMID 10092105]
uPA-uPAR-vitronectin complex: PLAU, VTN, PLAUR [ComplexPortal, PDB; PMID 24465541, 14755292, 18376415, 10722842; PDB:3u73, PDB:2i9b, PDB:3bt1, PDB:4k24, PDB:3bt2]
PLAUR-PLAU complex: PLAU x4, PLAUR x4 [CORUM, ComplexPortal, PDB; PMID 1689240, 20133942, 22285761, 16456079, 10092105, 25671694, 14755292, 3920216, 16979660; PDB:2i9b, PDB:2fd6, PDB:3u73]